HADH (hydroxyacyl-CoA dehydrogenase)
Signalling relations curated in SPIKE. Organism: Homo sapiens.

- Interacts with: EPB41 (IP) [PMID 17353931]; PRKAB1 (IP) [PMID 17353931]; MPRIP [PMID 14743216]; HNF1B [PMID 18418350]; NFKB2 [PMID 14743216]; BCAR3 (IP) [PMID 17353931]; MAP3K1 [PMID 14743216]; TNFRSF1A [PMID 14743216]; TRAF6 [PMID 14743216]; HLA-B (IP) [PMID 17353931]; IKBKE (IP) [PMID 17353931]